TUBB8: innate immunity interactions
Curated in InnateDB. Organism: Homo sapiens.

ZPBP2 interacts with TUBB8 (physical association). anti tag coimmunoprecipitation, epithelial cell, embryonic kidney cell line, PMID 26186194